Gimap4: innate immunity interactions
Curated in InnateDB. Organism: Mus musculus.

- Stat4 interacts with Gimap4 (transcriptional regulation; Gimap4 dna). chromatin immunoprecipitation array, CD4-positive helper T cell, PMID 19710469